rnasel4 (ZFIN:ZDB-GENE-070713-7)
GO-CAM causal activity model. Organism: Danio rerio.

Annotated activities:
- rnasel4 has RNA binding [PMID 17347156]
- rnasel4 has RNA nuclease activity [PMID 17347156]
- rnasel4 acts causally upstream of or within defense response to Gram-negative bacterium [PMID 17347156]
- rnasel4 acts causally upstream of or within angiogenesis [PMID 21050179]
- rnasel4 acts causally upstream of or within defense response to Gram-positive bacterium [PMID 17347156]